CCL21 (chemokine (C-C motif) ligand 21)
Signalling relations curated in SPIKE. Organism: Homo sapiens.

Interacts with: ACKR4 (IP) [PMID 16713569]; CCR7 (IP) [PMID 16713569]; IGFBP7 (IP) [PMID 16713569]; VCAN (IP) [PMID 16713569]; UBQLN4 (IP) [PMID 16713569]; ACKR2 (IP) [PMID 16713569]